MNXR114556: [protein]-N-pros-phospho-L-histidine phosphohydrolase

Reaction: 2 H(+) + Protein histidine + phosphate = Protein N(pi)-phospho-L-histidine + H2O
Mass and charge balanced.
Compounds:
- H(+) (MNXM1; mnx:PROTON), H, charge 1, SMILES [H+]
- Protein histidine (MNXM3704; keggC:C00615), C7H8N4O2*2, charge 0, SMILES [*]NC(=O)[C@H](CC1=CNC=N1)NC([*])=O
- phosphate (MNXM9; chebi:43474), HO4P, charge -2, SMILES [H]OP(=O)([O-])[O-]
- Protein N(pi)-phospho-L-histidine (MNXM90093; keggC:C04261), C7H9N4O5P*2, charge 0, SMILES [*]NC(=O)[C@H](CC1=CN=CN1P(=O)(O)O)NC([*])=O
- H2O (WATER; mnx:WATER), H2O, charge 0, SMILES [H]O[H]
EC numbers: 3.9.1.3 (phosphohistidine phosphatase)

The same reaction in each source database:
- KEGG R11258 ([protein]-N-pros-phospho-L-histidine phosphohydrolase): Protein N(pi)-phospho-L-histidine + H2O <=> Protein histidine + Orthophosphate
